Organism: Saccharomyces cerevisiae S288C

Components:
MIF2 (Inner kinetochore subunit MIF2, UniProt P35201)
IML3 (Inner kinetochore subunit IML3, UniProt P38265), 1 copy
AME1 (Inner kinetochore subunit AME1, UniProt P38313), 1 copy
CHL4 (Inner kinetochore subunit CHL4, UniProt P38907), 1 copy
CNN1 (Inner kinetochore subunit CNN1, UniProt P43618)
MCM22 (Inner kinetochore subunit MCM22, UniProt P47167), 1 copy
OKP1 (Inner kinetochore subunit OKP1, UniProt P53298), 1 copy
CTF19 (Inner kinetochore subunit CTF19, UniProt Q02732), 1 copy
NKP2 (Inner kinetochore subunit NKP2, UniProt Q06162), 1 copy
MCM21 (Inner kinetochore subunit MCM21, UniProt Q06675), 1 copy
MCM16 (Inner kinetochore subunit MCM16, UniProt Q12262), 1 copy
NKP1 (Inner kinetochore subunit NKP1, UniProt Q12493), 1 copy
CTF3 (Inner kinetochore subunit CTF3, UniProt Q12748), 1 copy
WIP1 (Inner kinetochore subunit WIP1, UniProt Q2V2P8), 1 copy
MHF2 (Inner kinetochore subunit MHF2, UniProt Q3E829)
MHF1 (Inner kinetochore subunit MHF1, UniProt Q3E835)

PDB structures: 6YPC, 6QLF, 3V9R, 6QLE
EMDB maps: EMD-4580, EMD-4581
Evidence: biological system reconstruction evidence based on inference from background scientific knowledge used in manual assertion (ECO:0005547)
References: PMID 31578520, PMID 32976599

Complex: Kinetochore CCAN complex
Complex Portal accession: CPX-2533
Also called: Constitutive centromere associated network complex

Interacts with duplex DNA and facilitates accurate chromosome segregation. Plays a central role in assembly of kinetochore proteins, mitotic progression and chromosome segregation. It may be involved in incorporation of newly synthesized CENPA (P36012) into centromeres to form CENP-A nucleosomes (CPX-5705). Required for chromosome congression and efficient alignment of the chromosomes on a metaphase plate.

Gene Ontology: chromosome segregation (GO:0007059); nucleus (GO:0005634); inner kinetochore (GO:0000939); double-stranded DNA binding (GO:0003690)